CUL2: innate immunity interactions
Curated in InnateDB. Organism: Homo sapiens.

- CAND1 interacts with CUL2 (physical association). anti tag coimmunoprecipitation, epithelial cell, cervical cancer cell line, PMID 12609982; affinity chromatography technology, PMID 18173839; affinity chromatography technology, PMID 12609982; affinity chromatography technology, PMID 21249194; affinity chromatography technology, PMID 22405651
- COPS5 interacts with CUL2 (physical association). affinity chromatography technology, PMID 19615732; affinity chromatography technology, PMID 21145461; affinity chromatography technology, PMID 22013077; affinity chromatography technology, PMID 19295130; anti tag coimmunoprecipitation, epithelial cell, embryonic kidney cell line, PMID 21145461
- CUL2 interacts with Bcl2l11 (physical association). anti tag coimmunoprecipitation, embryonic kidney cell line, PMID 18420585
- CUL2 interacts with COPS6 (physical association). affinity chromatography technology, PMID 19615732; affinity chromatography technology, PMID 21145461; affinity chromatography technology, PMID 19295130; anti tag coimmunoprecipitation, epithelial cell, embryonic kidney cell line, PMID 21145461
- CUL2 interacts with Cish (physical association). anti tag coimmunoprecipitation, embryonic kidney cell line, PMID 18420585
- CUL2 interacts with HIF1A (physical association). anti tag coimmunoprecipitation, embryonic kidney cell line, PMID 17439941; affinity chromatography technology, PMID 17439941; affinity chromatography technology, PMID 19940151; affinity chromatography technology, PMID 17132228; affinity chromatography technology, PMID 18323857; affinity chromatography technology, PMID 23401859
- CUL2 interacts with VHL (physical association). anti tag coimmunoprecipitation, embryonic kidney cell line, PMID 17439941; anti tag coimmunoprecipitation, PMID 18323857; affinity chromatography technology, PMID 12604794; affinity chromatography technology, PMID 12048197; affinity chromatography technology, PMID 17439941; affinity chromatography technology, PMID 15966899; affinity chromatography technology, PMID 16611863; affinity chromatography technology, PMID 17353931; affinity chromatography technology, PMID 19030229; affinity chromatography technology, PMID 11865071; affinity chromatography technology, PMID 10823831; affinity chromatography technology, PMID 10421634; affinity chromatography technology, PMID 18173839; affinity chromatography technology, PMID 10587522; affinity chromatography technology, PMID 20049704; affinity chromatography technology, PMID 17132228; affinity chromatography technology, PMID 15060148; affinity chromatography technology, PMID 21942715; affinity chromatography technology, PMID 9122164; affinity chromatography technology, PMID 11024059; affinity chromatography technology, PMID 21145461; affinity chromatography technology, PMID 22286099; affinity chromatography technology, PMID 15611064; affinity chromatography technology, PMID 17339318; affinity chromatography technology, PMID 21685897; affinity chromatography technology, PMID 9751722; affinity chromatography technology, PMID 10318914; affinity chromatography technology, PMID 22234250; affinity chromatography technology, PMID 9447969; affinity chromatography technology, PMID 11779168; affinity chromatography technology, PMID 18187417; affinity chromatography technology, PMID 22086907; affinity chromatography technology, PMID 16261165; affinity chromatography technology, PMID 23401859; affinity chromatography technology, PMID 18323857; affinity chromatography technology, PMID 15601820; affinity chromatography technology, PMID 24469044
- CUL2 physically interacts with VHL (physical interaction). anti tag coimmunoprecipitation, kidney cell line, PMID 15601820; pull down, PMID 11384984; pull down, PMID 10421634; pull down, PMID 9122164; two hybrid, PMID 10449727
- DCUN1D1 interacts with CUL2 (physical association). affinity chromatography technology, PMID 18826954; affinity chromatography technology, PMID 21145461; affinity chromatography technology, PMID 23401859; anti tag coimmunoprecipitation, epithelial cell, embryonic kidney cell line, PMID 21145461; affinity chromatography technology, PMID 24192928; affinity chromatography technology, PMID 19617556; anti tag coimmunoprecipitation, PMID 19617556
- FEM1B physically interacts with CUL2 (physical interaction). anti tag coimmunoprecipitation, kidney cell line, PMID 15601820
- GNB2L1 interacts with CUL2 (physical association). anti bait coimmunoprecipitation, embryonic kidney cell line, PMID 18420585; affinity chromatography technology, PMID 18420585
- LRR1 physically interacts with CUL2 (physical interaction). anti tag coimmunoprecipitation, kidney cell line, PMID 15601820
- NEDD8 interacts with CUL2 (physical association). affinity chromatography technology, PMID 16620772; affinity chromatography technology, PMID 17132228; affinity chromatography technology, PMID 10318914; affinity chromatography technology, PMID 21145461; affinity chromatography technology, PMID 18247557; affinity chromatography technology, PMID 10585493; affinity chromatography technology, PMID 16503656; affinity chromatography technology, PMID 23401859; anti tag coimmunoprecipitation, epithelial cell, embryonic kidney cell line, PMID 21145461; affinity chromatography technology, PMID 24654937; affinity chromatography technology, PMID 19617556